An enzyme

Reaction
- (1) ATP + 3-dehydro-L-erythronate = ADP + 3-dehydro-4-phospho-L-erythronate
- (2) ATP + 3-dehydro-D-erythronate = ADP + 3-dehydro-4-phospho-D-erythronate

Reactions in KEGG
- ATP + 3-Dehydro-L-erythronate <=> ADP + 3-Dehydro-4-phospho-L-erythronate (R11706)
- ATP + 3-Dehydro-L-threonate <=> ADP + 3-Dehydro-4-phospho-D-erythronate (R11707)

Substrates
- ATP; 3-dehydro-L-erythronate; 3-dehydro-D-erythronate

Products
- ADP; 3-dehydro-4-phospho-L-erythronate; 3-dehydro-4-phospho-D-erythronate

The enzyme described above: 3-dehydrotetronate 4-kinase
EC 2.7.1.217
Class: Transferases > Transferring phosphorus-containing groups > Phosphotransferases with an alcohol group as acceptor
Systematic name: ATP:3-dehydrotetronate 4-phosphotransferase
Also called: otnK (gene name)

Comment
- The enzyme, characterized from bacteria, is involved in D-erythronate and L-threonate catabolism.

Orthologs
- 3-dehydrotetronate 4-kinase (otnK, K21948): E. coli ygbK

History
- EC 2.7.1.217 created 2017

References
- Zhang X et al. Assignment of function to a domain of unknown function: DUF1537 is a new kinase family in catabolic pathways for acid sugars. Proc Natl Acad Sci U S A 113:E4161-9 (2016) PMID:27402745
